RHEA:32471: marmesin synthase

Enzyme classification: EC 1.14.14.66, marmesin synthase
Equation: demethylsuberosin + reduced [NADPH--hemoprotein reductase] + O2 = (7S)-marmesin + oxidized [NADPH--hemoprotein reductase] + H2O + H(+)
Left side:
- demethylsuberosin [7-demethylsuberosin]: CHEBI:69042; formula C14H14O3, charge 0; SMILES CC(C)=CCc1cc2ccc(=O)oc2cc1O
- reduced [NADPH--hemoprotein reductase]: GENERIC:11964; reactive part FMNH2 (CHEBI:57618)
- O2 [dioxygen]: CHEBI:15379; formula O2, charge 0; SMILES O=O
Right side:
- (7S)-marmesin [(+)-marmesin]: CHEBI:6695; formula C14H14O4, charge 0; SMILES CC(C)(O)[C@@H]1Cc2cc3ccc(=O)oc3cc2O1
- oxidized [NADPH--hemoprotein reductase]: GENERIC:11965; reactive part FMN (CHEBI:58210)
- H2O [water]: CHEBI:15377; formula H2O, charge 0; SMILES O
- H(+) [hydron]: CHEBI:15378; formula H, charge 1; SMILES [H+]
Reaction SMILES (left to right): CC(C)=CCC1=C(O)/C=C2\OC(=O)C=C\C2=C\1.CC1=C(C)C=C2C(=C1)NC1=C(NC(=O)NC1=O)N2C[C@H](O)[C@H](O)[C@H](O)COP(=O)([O-])[O-].O=O>>[H][C@@]1(C(C)(C)O)CC2=C/C3=C(\C=C/2O1)OC(=O)C=C3.CC1=C(C)C=C2C(=C1)/N=C1/C(=O)[N-]C(=O)N=C1N2C[C@H](O)[C@H](O)[C@H](O)COP(=O)([O-])[O-].[H]O[H].[H+]
Status: approved, chemically balanced.
Cross-references: MetaCyc RXN-8383; KEGG R08997

Literature: PMID:2828055
